Ayati2010_BoneRemodelingDynamics_WithTumour (BioModels BIOMD0000000402)

Organism: Chordata
Publication: PMID 20406449
Annotated as: DOID:9538, GO:0046850

This a model from the article:
A mathematical model of bone remodeling dynamics for normal bone cell populations and myeloma bone disease
Bruce P Ayati, Claire M Edwards, Glenn F Webb and John P Wikswo. Biology Direct2010 Apr 20;5(28). 20406449,
Abstract:
BACKGROUND:
Multiple myeloma is a hematologic malignancy associated with the development of a destructive osteolytic bone disease. RESULTS:
Mathematical models are developed for normal bone remodeling and for the dysregulated bone remodeling that occurs in myeloma bone disease. The models examine the critical signaling between osteoclasts (bone resorption) and osteoblasts (bone formation). The interactions of osteoclasts and osteoblasts are modeled as a system of differential equations for these cell populations, which exhibit stable oscillations in the normal case and unstable oscillations in the myeloma case. In the case of untreated myeloma, osteoclasts increase and osteoblasts decrease, with net bone loss as the tumor grows. The therapeutic effects of targeting both myeloma cells and cells of the bone marrow microenvironment on these dynamics are examined. CONCLUSIONS:
The current model accurately reflects myeloma bone disease and illustrates how treatment approaches may be investigated using such computational approaches.
Note:
The paper describes three models 1) Zero-dimensional Bone Model without Tumour, 2) Zero-dimensional Bone Model with Tumour and 3) Zero-dimensional Bone Model with Tumour and Drug Treatment. This model corresponds to the Zero-dimensional Bone Model with Tumour.
Typos in the publication:
Equation (4): The first term should be (β1/α1)^(g12/Γ) and not (β2/α2)^(g12/Γ)
Equation (14): The first term should be (β1/α1)^(((g12/(1+r12))/Γ) and not (β2/α2)^(((g12/(1+r12))/Γ)
Equation (13): The first term should be (β1/α1)^((1-g22+r22)/Γ) and not (β1/α1)^((1-g22-r22)/Γ)
All these corrections has been implemented in the model, with the authors agreement.
Beyond these, there are several mismatches between the equation numbers that are mentioned in for each equation and the reference that has been made to these equations in the figure legend.

Compartments: Compartment (size 1) BTO:0000140

Species
- Osteoclasts: symbol C; initial 15; BTO:0000968
- Osteoblasts: symbol B; initial 316; BTO:0001593
- BoneMass: symbol z; initial 100
- Tumour: initial 1; BTO:0002101

Rules and equations
- d(C)/dt = alpha1 * C^(g11 * (1 + r11 * Tumour / LT)) * B^(g21 * (1 + r21 * Tumour / LT)) - beta1 * C
- d(B)/dt = alpha2 * C^(g12 / (1 + r12 * Tumour / LT)) * B^(g22 - r22 * Tumour / LT) - beta2 * B
- d(z)/dt = k2 * y2 - k1 * y1
- y1 = {C - C_bar if C > C_bar; otherwise 0}
- y2 = {B - B_bar if B > B_bar; otherwise 0}
- C_bar = (beta1 / alpha1)^((1 - g22 + r22) / gamma) * (beta2 / alpha2)^(g21 * (1 + r21) / gamma)
- B_bar = (beta1 / alpha1)^(g12 / (1 + r12) / gamma) * (beta2 / alpha2)^((1 - g11 * (1 + r11)) / gamma)
- gamma = g12 / (1 + r12) * g21 * (1 + r21) - (1 - g11 * (1 + r11)) * (1 - g22 + r22)
- d(Tumour)/dt = gammaT * Tumour * ln(LT / Tumour)

Parameters
alpha1 = 3; beta1 = 0.2; alpha2 = 4; beta2 = 0.02; k1 = 0.0748; k2 = 0.0006395; g11 = 1.1; g21 = -0.5; g12 = 1; g22 = 0; gammaT = 0.005; LT = 100
r11 = 0.005; r21 = 0; r12 = 0; r22 = 0.2